Omega-9 and other fatty acids [media] (Omega-9andotherfattyacids_media)
============================================================

LIPID MAPS Pathway Editor map (mouse macrophage lipidomics).

Lauric acid => Myristic acid; enzyme: Elovl6/Fasn/Gpsn2
Myristic acid => Palmitic acid; enzyme: Elovl6/Fasn/Gpsn2
Palmitic acid => Stearic acid; enzyme: Elovl6/Fasn/Gpsn2
Stearic acid => Arachidic acid; enzyme: Elovl6/Fasn/Gpsn2
Arachidic acid => Behenic acid; enzyme: Elovl6/Fasn/Gpsn2
Behenic acid => Lignoceric acid; enzyme: Elovl6/Fasn/Gpsn2
Lignoceric acid => Cerotic acid; enzyme: Elovl6/Fasn/Gpsn2
Palmitic acid => 9Z-palmitoleic acid; enzyme: Scd1/Scd2/Scd3
Stearic acid => Oleic acid; enzyme: Scd1/Scd2
Oleic acid => 9-eicosaenoic acid; enzyme: Elovl6/Fasn/Gpsn2
9-eicosaenoic acid => cis-erucic acid; enzyme: Elovl6/Fasn/Gpsn2
cis-erucic acid => cis-selacholeic acid; enzyme: Elovl6/Fasn/Gpsn2
Oleic acid => 6,9-octadecenoic acid; enzyme: Fads2
6,9-octadecenoic acid => 8,11-eicosadienoic acid; enzyme: Elovl5/Fasn/Gpsn2
8,11-eicosadienoic acid => 5,8,11-eicosatrienoic acid; enzyme: Fads1